Candidate Homo sapiens genes, from OCR of the figure and alias matching: GRB2, IRS1, PTEN, PDK1, TSC2, TSC1, MTOR, RHEB, DEPTOR, RICTOR, MLST8, ULK1, RPS6

Caption: Overview of the HER2/PI3K/PTEN/Akt/mTORC pathway and potential sites for intervention with small molecule membrane‐permeable inhibitors and monoclonal antibodies (MoAbs). The HER2 receptor is indicated in blue. In this figure it is depicted as a homodimer, although it can also heterodimerize with other EGFR family members. The downstream PI3K/PTEN/Akt/mTORC1 pathway is regulated by Ras (indicated in green ovals), PTEN indicated in a black octagon, insulin regulated substrate 1 (IRS1) Shc, Grb2, Sos and β‐catenin are indicated in orange ovals. Kinases are indicated in green ovals. The p85 regulatory subunit of PI3K (p85PI3Kα) is indicated in a green oval. The phosphatases which inhibit steps in this pathway are indicated in black octagons. TSC1 and TSC2 are indicated in black squares. PIP2 and PIP3 are indicated in yellow ovals. The mTORC1 blockers (rapalogs), PI3K and mTOR inhibitors are indicated in red octagons. The AMPK activator metformin is indicated in a green octagon. mTOR interacting proteins, which positively regulate mTOR activity, are indicated in yellow ovals. mTOR interacting proteins which negatively regulate mTOR activity are indicated in black ovals. Transcription factors activated by either ERK or Akt phosphorylation are indicated in yellow diamonds. The FKHR transcription factor that is inactivated by Akt phosphorylation is indicated by a black diamond and a white P in a black circle. FKHR is also activated by GSK‐3β phosphorylation which is indicated by a white P in a red circle. mRNA initiation factors and proteins associated with the ribosome are indicated in magenta ovals. mTORC1 phosphorylates the unc‐51‐like kinase 1 (ULK1) which results in the suppression of autophagy. ULK1 is indicated in a black oval. In contrast, AMPK activates both ULK1 and autophagy as well as TSC activity. Proteins involved in the regulation of translation are indicated in purple ovals. Red arrows indicate activating events in pathways. Black arrows indicate inactivating events in pathways. Activating phosphorylation events are depicted in red circles with Ps with a black outlined circle. Inactivating phosphorylation events are depicted in black circles with Ps with a red outlined circle
Paper: The therapeutic potential of mTOR inhibitors in breast cancer. Linda S. Steelman, et al. Br J Clin Pharmacol. 2016 Nov;82(5):1189-1212. PMC5061784, F3
Pathway figure: HER2/PI3K/PTEN/Akt/mTORC pathway and potential sites for intervention with small molecule membrane‐permeable inhibitors and monoclonal antibodies (MoAbs)
